Organism: Homo sapiens
Location: Golgi apparatus membrane; Single-pass type II membrane protein
General function: Cell wall/membrane/envelope biogenesis
Specific function: May catalyze the initial reaction in O-linked oligosaccharide biosynthesis, the transfer of an N-acetyl-D- galactosamine residue to a serine or threonine residue on the protein receptor
Domains: Glycos_transf_2 (PF00535)

Associated metabolites
Calcium; Manganese; Uridine 5'-diphosphate; Uridine diphosphate-N-acetylgalactosamine; Lactosamine

References
PMID 15489334, PMID 12853948

Protein: Putative polypeptide N-acetylgalactosaminyltransferase-like protein 5 (gene GALNTL5, UniProt Q7Z4T8, HMDBP07712, locus 7q36.1); also called GalNAc-T15, Polypeptide GalNAc transferase 15, Protein-UDP acetylgalactosaminyltransferase 15, UDP-GalNAc:polypeptide N-acetylgalactosaminyltransferase 15, pp-GaNTase 15